Organism: Homo sapiens
Source: UniProt location, features

Members (2):
1. LNPK, RTN4

Category: Multi-pass membrane protein;Cytoplasmic side